Organism: Homo sapiens

Regulation collected from pathway and interaction resources:
- Binding partners, no direction known: ID2 [HINT, HuRI, IntAct; PMID 33961781, 32296183]; TCF12 [HINT, HPRD, HuRI, IntAct; PMID 14516699, 33961781, 25416956]

Intercellular roles and location: intracellular

Target: ASCL4
Identifier: Q6XD76
Protein name: Achaete-scute homolog 4